MNXR185871: reaction in the MetaNetX namespace

Reaction: [2-(betaGlcNac)-Rib-ol-P]n-[2-(alphaGlcNac)-Rib-ol-P]-Gro-P-Gro-P-ManNAc-GlcNAc-PP-undecaprenol (MNXM163613) + 1-Phosphatidyl-2-O-D-Ala-Glycerol (MNXM744209) = polyisoprenyl-poly(ribitol phosphate) teichoic acid (S. aureus) (MNXM163886) + L-1-PHOSPHATIDYL-GLYCEROL (MNXM730280)
Not balanced or not checked.
Compounds:
- [2-(betaGlcNac)-Rib-ol-P]n-[2-(alphaGlcNac)-Rib-ol-P]-Gro-P-Gro-P-ManNAc-GlcNAc-PP-undecaprenol (MNXM163613; metacycM:CPD-19311), C103H173N4O50P6*, charge -6, SMILES [*]C[C@H](O)[C@H](O)[C@@H](COP(=O)([O-])OC[C@H](O)[C@H](O)[C@@H](COP(=O)([O-])OC[C@@H](O)COP(=O)([O-])OC[C@@H](O)COP(=O)([O-])O[C@H]1[C@H](O)[C@H](NC(C)=O)[C@H](OC2[C@@H](CO)O[C@H](OP(=O)([O-])OP(=O)([O-])OC/C=C(/C)CC/C=C(/C)CC/C=C(/C)CC/C=C(/C)CC/C=C(/C)CC/C=C(/C)CC/C=C(/C)CC/C=C(/C)CC/C=C(\C)CC/C=C(\C)CCC=C(C)C)[C@H](NC(C)=O)[C@H]2O)O[C@@H]1CO)O[C@H]1O[C@H](CO)[C@@H](O)[C@H](O)[C@H]1NC(C)=O)O[C@@H]1O[C@H](CO)[C@@H](O)[C@H](O)[C@H]1NC(C)=O
- 1-Phosphatidyl-2-O-D-Ala-Glycerol (MNXM744209; seedM:cpd36304), C11H18NO11P*2, charge 0, SMILES [*]C(=O)OC[C@H](COP(=O)([O-])OC[C@H](CO)OC(=O)[C@@H](C)[NH3+])OC([*])=O
- polyisoprenyl-poly(ribitol phosphate) teichoic acid (S. aureus) (MNXM163886; metacycM:CPD-19305), C106H179N5O51P6*, charge -5, SMILES [*]C[C@H](OC(=O)[C@@H](C)[NH3+])[C@H](O)[C@@H](COP(=O)([O-])OC[C@H](O)[C@H](O)[C@@H](COP(=O)([O-])OC[C@@H](O)COP(=O)([O-])OC[C@@H](O)COP(=O)([O-])O[C@H]1[C@H](O)[C@H](NC(C)=O)[C@H](OC2[C@@H](CO)O[C@H](OP(=O)([O-])OP(=O)([O-])OC/C=C(/C)CC/C=C(/C)CC/C=C(/C)CC/C=C(/C)CC/C=C(/C)CC/C=C(/C)CC/C=C(/C)CC/C=C(/C)CC/C=C(\C)CC/C=C(\C)CCC=C(C)C)[C@H](NC(C)=O)[C@H]2O)O[C@@H]1CO)O[C@H]1O[C@H](CO)[C@@H](O)[C@H](O)[C@H]1NC(C)=O)O[C@@H]1O[C@H](CO)[C@@H](O)[C@H](O)[C@H]1NC(C)=O
- L-1-PHOSPHATIDYL-GLYCEROL (MNXM730280; seedM:cpd27340), C8H12O10P*2, charge -1, SMILES [*]C(=O)OC[C@H](COP(=O)([O-])OC[C@@H](O)CO)OC([*])=O

The same reaction in each source database:
- ModelSEED rxn44678: 1-Phosphatidyl-2-O-D-Ala-Glycerol + CPD-19311 = L-1-PHOSPHATIDYL-GLYCEROL + CPD-19305
